# DY131
Type: synthetic organic

Targets:
Estrogen-related receptor-β [ESRRB] (agonist; human; PMID 15713377)
Estrogen-related receptor-γ [ESRRG] (agonist; pIC50 6.2; human; PMID 15713377, 15857113)